Progressive inactivation of GSK3B may promote increased anti-apoptosis and oral cancer
Glycogen synthase kinase 3 beta: can it be a target for oral cancer. Rajakishore Mishra. Mol Cancer. 2010;9:144-144. PMC2906469, F3

Progressive inactivation of GSK3β may promote increased anti-apoptosis and oral cancer. GSK3β-mediated signaling controls apoptosis in OSCC. In the intrinsic apoptotic pathway, inactive GSK3β fails to promote apoptosis by the disruption of mitochondrial membrane potential resulting from disruption of the Bcl-2/Bax ratio. Overexpression of Bcl-2 and suppression of Bax occur frequently in OSCC. This may be due to either inactive p53 (in the subgroup of cases in which p53 is not mutated or silenced) or active CREB; both are controlled by GSK3β. In the extrinsic pathway, active GSK3β promotes apoptosis by inducing procaspase-8 activation. Moreover, the inactivated GSK3β might send survival signals via the extrinsic pathway by blocking procaspase-8 activation in OSCC. By doing this, GSK3β might maintain the balance between proliferation and death and contribute to tissue homeostasis in normal oral epithelium; these might be perturbed in OSCC.

Possible Homo sapiens genes, matched automatically to the figure's text: FADD, GSK3B, BCL2, BAX
